A drug

Properties:
- Formula: C10H12N4O3
- Exact mass: 236.0909
- Mol weight: 236.23

Efficacy:
- Antiviral, Reverse transcriptase inhibitor

Diseases:
- HIV-1 infection

Targets:
- HIV-1 reverse transcriptase

Pathways of the targets:
- Viral genome structure (ko03230)
- Viral replication (ko03240)
- Viral life cycle - HIV-1 (ko03250)

Class:
- Antiviral
- DG01890  Nucleoside reverse transcriptase inhibitor (NRTI)
- DG03107  Anti-HIV agent
- DG01656  HIV reverse transcriptase inhibitor

This drug is Didanosine (JAN/USP/INN).
KEGG drug D00296
Also called: Videx (TN)

Classification:
- Anatomical Therapeutic Chemical (ATC) classification > J ANTIINFECTIVES FOR SYSTEMIC USE > J05 ANTIVIRALS FOR SYSTEMIC USE > J05A DIRECT ACTING ANTIVIRALS > J05AF Nucleoside and nucleotide reverse transcriptase inhibitors > J05AF02 Didanosine
- Drug groups > Antiviral > DG01890  Nucleoside reverse transcriptase inhibitor (NRTI)
- Drug groups > Antiviral > DG03107  Anti-HIV agent > DG01656  HIV reverse transcriptase inhibitor
- Antimicrobials > Antivirals > Genome replication inhibitor > HIV reverse transcriptase inhibitor
- Antimicrobials abbreviations > Antivirals > Genome replication inhibitor > HIV reverse transcriptase inhibitor

Comment:
- Same as: C06953
- ATC code: J05AF02

Cross-references:
- CAS: 69655-05-6
- PubChem: 7847362
- PDB-CCD: 2DI[PDBj]
- LigandBox: D00296
- NIKKAJI: J261.930J
